MNXR188008: reaction in the MetaNetX namespace

Reaction: formaldehyde (MNXM1364673) + Flavin (MNXM729101) + N-acetylserotonin (MNXM731095) + H2O (WATER) = melatonin (MNXM726720) + Reduced flavin (MNXM728242) + O2 (MNXM735438)
Not balanced or not checked.
Compounds:
- formaldehyde (MNXM1364673; chebi:16842), CH2O, charge 0, SMILES [H]C([H])=O
- Flavin (MNXM729101; seedM:cpd11630), C12H9N4O2*, charge 0, SMILES [*]N1C2=CC(C)=C(C)C=C2N=C2C(=O)NC(=O)N=C21
- N-acetylserotonin (MNXM731095; chebi:17697), C12H14N2O2, charge 0, SMILES CC(=O)NCCC1=CNC2=C1C=C(O)C=C2
- H2O (WATER; mnx:WATER), H2O, charge 0, SMILES [H]O[H]
- melatonin (MNXM726720; chebi:16796), C13H16N2O2, charge 0, SMILES COC1=CC2=C(C=C1)NC=C2CCNC(C)=O
- Reduced flavin (MNXM728242; seedM:cpd21035), C12H11N4O2*, charge 0, SMILES [*]N1C2=CC(C)=C(C)C=C2NC2C(=O)NC(=O)N=C21
- O2 (MNXM735438; chebi:15379), O2, charge 0, SMILES O=O

The same reaction in each source database:
- ModelSEED rxn48445: O2 + Melatonin + Reduced flavin = H2O + Formaldehyde + H+ + N-Acetylserotonin + Flavin
